Cross-link between EMT-induced signalling pathways and Autophagy-inducedsignalling pathways
Endogenous Anti-Cancer Candidates in GPCR, ER Stress, and EMT. Rohit Gundamaraju, et al. Biomedicines. 2020 Oct;8(10):402. PMC7601667, Figure 2

Cross-link between EMT-induced signalling pathways and Autophagy-inducedsignalling pathways. EMT-mediated signalling pathway includes Notch, TGF-β, receptor tyrosine kinases, Wnt, and inflammatory pathways. TGF- β signalling complies with SMAD2 and SMAD3to lead to EMT. TGF- β signalling also activates PI3K-mTOR-AKT-GSK3b pathway to induce EMT. Wnt signalling drives EMT through GSK3β inhibition and β-catenin stabilization. Wnt, Notch and inflammatory pathways induce EMT by activation of EMT transcription factors, including SNAI1, β-catenin, Twist and Slug. Receptor tyrosine kinases activate PI3K-ATK pathway via activation of growth factors, such as EGF, VEGF and FGF. Autophagy triggers EMT by up-regulating mesenchymal markers including vimentin and Twist and down regulating epithelial marker E-cadherin through Beclin-1 pathway. Beclin-1 pathway can activate autophagy to suppress EMT via down-regulating EMT transcription factors, such as ZEB1 and inhibiting Wnt and NF-κB pathway. P53 inhibits EMT by decreasing the expression of EMT transcription factors, such as ZEB1/ZEB2, Snail.

Possible Homo sapiens genes, matched automatically to the figure's text: EGF, TGFA, CTNNB1, ZEB2, CDH1
